SUT2 regulon
Saccharomyces cerevisiae S288c, YEASTRACT+

Systematic name: YPR009W
Product: Sut2p
Targets: 186 genes: 0 with DNA binding evidence, 186 with expression evidence, 0 with both
Sign: positive means that the factor raises the gene's expression

Microarray analysis - WT vs TF Deletion (indirect evidence; Reimand 2010, PMID 20385592). Strain BY4741; S288C; R1158. Condition: Standard YPD conditions Dataset ewxtracted from The Longhorn Array Database (LAD). Transcription factor gene deletion. Genes negatively regulated (24):
PHO5, NDE2, BSC1, ZRT1, OLE1, YGR139W, ECL1, YGR151C, PHO12, NRE1, DMO1, YLR297W, CDA1, MSS1, RCH1, YMR181C, SAP30, AQR1, FRE4, IZH4, YOR338W, ECM1, PHO11, NET1

lacZ - wt vs TF mutant (indirect evidence; Blanda 2013, PMID 23872066). Strain S288c. Condition: Exponentially growing cell cultures; YPD or SC medium. Genes positively regulated (1):
FUS1

lacZ - wt vs TF overexpression (indirect evidence; Blanda 2013, PMID 23872066). Strain S288c. Condition: Exponentially growing cell cultures; YPD or SC medium. Genes negatively regulated (2):
PRR2, RHO5

lacZ - wt vs TF mutant (indirect evidence; Blanda 2013, PMID 23872066). Strain S288c. Condition: Exponentially growing cell cultures; YPD or SC medium. Genes negatively regulated (1):
NCE102

lacZ - wt vs TF overexpression (indirect evidence; Woods 2016, PMID 26448198). Strain S288c. Condition: Grown in YPD or SC medium. Genes negatively regulated (7):
UPC2, MGA1, RHO3, HAP4, MSN4, GAT2, NPR1

lacZ - wt vs TF mutant (indirect evidence; Woods 2016, PMID 26448198). Strain S288c. Condition: SUT2 overexpression plasmid (pNEV-N carrying SUT2), medium with 2% galactose and 3% raffinoseinstead of glucose. Genes negatively regulated (1):
FHN1

Microarray analysis - WT vs TF Deletion (indirect evidence; Reimand 2010, PMID 20385592). Strain BY4741; S288C; R1158. Condition: Standard YPD conditions Dataset ewxtracted from The Longhorn Array Database (LAD). Transcription factor gene deletion. Genes positively regulated (151):
YBR089W, OPY1, CKS1, MRPS9, ARA1, YPT10, TSC10, RRP7, ABP1, AIM6, ARP2, RTK1, GCV1, SED1, BMH2, KIN1, HMO1, YDR209C, MRP1, PAL1, SMB1, VHR2, MDJ1, YFR006W, HIS2,
QCR6, ERJ5, PEX14, OCH1, MCY1, TIM21, YGR079W, PIL1, MRPL9, PHB2, PUP2, CWC22, GOS1, ERG11, PUT2, COX6, PTC7, ARO9, CRP1, UBP7, AYR1, AGE2, GVP36, DOT5, DSN1,
YIR016W, ERG20, ASF1, NNF1, BAT2, ADD66, DBR1, MRP8, CWP1, MDH1, UGP1, PRY2, PTR2, HIF1, MLO50, MEF1, SIC1, ICT1, ERG27, YLR101C, ASP3-1, TOS4, PEX13, MSS51, ERF2,
RCK2, DCS1, YLR294C, CDC3, NIT3, BUD8, CAR2, LSM3, GTR1, YOX1, YML6, YMR027W, CCS1, UBX4, ABF2, GCV2, CLN1, ROT1, GAS3, SCS7, PRE5, RFA2, ZIM17, STB1, TOS6,
RFC3, PCL1, MRPL10, RHO5, PGA1, YNL134C, DMA2, MIC27, RAS2, COX5A, SLM2, LAP2, SIS1, CIT1, ARC35, RSM19, MPD2, PRE6, YOR041C, WHI2, VHS3, CYT1, CDC21, RPN8, DSE3,
FAA1, FRT1, YOR342C, MSC6, SCP1, ALD4, CBP3, SVS1, MRP51, SSU1, ATP4, RGL1, TIM50, ALD6, PHO85, SWI1, LSP1, SUT2, TIP41, GCV3, SHP1, ETR1, MRX18, MRPL8, LAS21,
GYP6
